Proposed model of SARS-CoV-2 structural protein induced adventitial fibroblast inflammation, thrombosis, and diabetes progression
SARS-CoV-2 proteins regulate inflammatory, thrombotic and diabetic responses in human arterial fibroblasts. Christopher Thor Freda, et al. Clin Immunol. 2021 Apr 22 ;227:108733-108733. PMC8061629, F4

Proposed model of SARS-CoV-2 structural protein induced adventitial fibroblast inflammation, thrombosis, and diabetes progression. SARS-CoV-2 that has entered the vasculature can localize to the endothelium via gC1qR or transmigrate into the sub-endothelial space where viral structural proteins (Spike, Nucleocapsid, Membrane and/or Envelope Proteins) can interact with adventitial fibroblast gC1qR. The interaction of SARS-CoV-2 structural proteins with fibroblast gC1qR may activate internal signal transduction pathways (such as the MAPK pathway), which can lead to the enhanced expression or activation of GLUT-4, RAGE (receptor for advanced glycation end products), tissue factor, ICAM-1, and gC1qR's high molecular weight kininogen (HK) binding site. As each of these receptors interact with their specific ligands, vascular responses such as hypoglycemia, chronic inflammation, edema, coagulation, and thrombosis may be observed or promoted leading to vascular dysfunction. Further, each of these receptors and their heightened responses have been implicated in vascular disease progression. Importantly, these vascular disease responses have been shown to be heightened during COVID-19 progression, thus this figure proposes a possible mechanism to link SARS-CoV-2 infection and vascular disease progression.

Automatic matches of the figure's words to Homo sapiens gene names (unchecked): C1QBP, SLC2A4, AGER, ICAM1
